Target: CD320
Organism: Homo sapiens
Identifier: Q9NPF0
Protein name: CD320 antigen

Regulation collected from pathway and interaction resources:
1. JAML (Junctional adhesion molecule-like) acts on CD320 [ICELLNET; PMID 35922511]
2. LRPAP1 (Alpha-2-macroglobulin receptor-associated protein) acts on CD320 [Cellinker; PMID 32589946]
3. ROR2 (Tyrosine-protein kinase transmembrane receptor ROR2) acts on CD320 [Cellinker; PMID 32589946]
4. SIGLEC7 (Sialic acid-binding Ig-like lectin 7) acts on CD320 [Cellinker; PMID 32589946]
5. TCN1 (Transcobalamin-1) acts on CD320 [connectomeDB2020; PMID 27411955]
6. FOSB+JUN complex induces transcription of CD320 [ExTRI, NTNU.Curated; PMID 20627121]
7. FOSB+JUNB complex induces transcription of CD320 [ExTRI, NTNU.Curated; PMID 20627121]
8. FOSB+JUND complex induces transcription of CD320 [ExTRI, NTNU.Curated; PMID 20627121]
9. FOSL1+JUN complex induces transcription of CD320 [ExTRI, NTNU.Curated; PMID 20627121]
10. FOSL1+JUNB complex induces transcription of CD320 [ExTRI, NTNU.Curated; PMID 20627121]
11. FOSL1+JUND complex induces transcription of CD320 [ExTRI, NTNU.Curated; PMID 20627121]
12. FOSL2+JUN complex induces transcription of CD320 [ExTRI, NTNU.Curated; PMID 20627121]
13. FOSL2+JUNB complex induces transcription of CD320 [ExTRI, NTNU.Curated; PMID 20627121]
14. FOSL2+JUND complex induces transcription of CD320 [ExTRI, NTNU.Curated; PMID 20627121]
15. FOS+JUN complex induces transcription of CD320 [ExTRI, NTNU.Curated; PMID 20627121]
16. FOS+JUNB complex induces transcription of CD320 [ExTRI, NTNU.Curated; PMID 20627121]
17. FOS+JUND complex induces transcription of CD320 [ExTRI, NTNU.Curated; PMID 20627121]
18. FOXA2 (Hepatocyte nuclear factor 3-beta) induces transcription of CD320 [ExTRI, NTNU.Curated; PMID 20627121]
19. FOXP3 (Forkhead box protein P3) regulates transcription of CD320 [HTRIdb; PMID 20554955]
20. JUN complex induces transcription of CD320 [ExTRI, NTNU.Curated; PMID 20627121]
21. JUN (Transcription factor Jun) induces transcription of CD320 [NTNU.Curated; PMID 20627121]
22. JUNB complex induces transcription of CD320 [ExTRI, NTNU.Curated; PMID 20627121]
23. JUNB+JUND complex induces transcription of CD320 [ExTRI, NTNU.Curated; PMID 20627121]
24. JUND complex induces transcription of CD320 [ExTRI, NTNU.Curated; PMID 20627121]
25. JUN+JUNB complex induces transcription of CD320 [ExTRI, NTNU.Curated; PMID 20627121]
26. JUN+JUND complex induces transcription of CD320 [ExTRI, NTNU.Curated; PMID 20627121]
27. MZF1 (Myeloid zinc finger 1) induces transcription of CD320 [ExTRI, NTNU.Curated; PMID 20627121]
28. RREB1 (Ras-responsive element-binding protein 1) induces transcription of CD320 [ExTRI, NTNU.Curated; PMID 20627121]
29. Binding partners, no direction known: TCN2 [HINT, IntAct, KEGG; PMID 27411955, 35218573]

Intercellular roles and location: adhesion, cell adhesion, cell surface, cell surface ligand, intracellular, ligand, plasma membrane, plasma membrane transmembrane, receptor, transmembrane, transmembrane predicted